Reaction: oxacillin + H2O = Substituted beta-amino acid
Not balanced or not checked.

The same reaction in each source database:
- SABIO-RK: H2O + Oxacillin = Substituted beta-amino acid

Names: beta-lactamase
EC numbers: 3.5.2.6 (beta-lactamase)
Source identifiers: SABIO-RK 6579
MetaNetX MNXR132798
